3',4'-dimethylmyricetin (cpd32949) in ModelSEED biochemistry

formula C17H13O8, charge -1, mass 345.285; SMILES COc1cc(-c2oc3cc([O-])cc(O)c3c(=O)c2O)cc(O)c1OC; InChIKey XRVWAQDGOCLFAE-UHFFFAOYSA-M

Synonyms: myricetin 3',4'-dimethyl ether

MetaCyc CPD-14935

Formed in:
- S-Adenosyl-L-methionine + Laricitrin <=> S-Adenosyl-homocysteine + 2 H+ + 3',4'-dimethylmyricetin (rxn46754)
Consumed in:
- S-Adenosyl-L-methionine + 3',4'-dimethylmyricetin <=> S-Adenosyl-homocysteine + H+ + 3',4',5'-trimethylmyricetin (rxn41437)